Relations of Homo sapiens ARHGEF28 in Comparative Toxicogenomics Database, through Pathway Commons
Gene-to-gene relations here were derived automatically, often by joining two papers through a shared chemical. They need not mean that one gene acts on the other.

ARHGEF28 has its expression controlled by EGF [PMID 24758408]; INS [PMID 28628672]; NOG [PMID 27188386].
ARHGEF28 has its state changed by AQP7 [PMID 11972053, 32406909]; AQP9 [PMID 11972053, 19341753, 32406909]; AS3MT [PMID 28537708, 32406909]; CTSL [PMID 23968587, 32406909]; GSTO1 [PMID 16930657, 32406909]; PNP [PMID 12928150, 19248796, 32406909]; SLCO1B1 [PMID 16479312, 32406909].
ARHGEF28 is affected by (-)-epigallocatechin 3-gallate [PMID 22079256]; 17beta-estradiol [PMID 24758408]; 2,3,7,8-tetrachlorodibenzodioxine [PMID 21570461, 22574217]; 3-isobutyl-1-methyl-7H-xanthine [PMID 28628672]; CGP 52608 [PMID 28238834]; Copper [PMID 20971185]; Mercury [PMID 19937285]; all-trans-retinoic acid [PMID 23724009, 33167477]; arsenite(3-) [PMID 32406909]; benzo[a]pyrene [PMID 22316170, 27901495, 30157460]; benzo[a]pyrene diol epoxide I [PMID 19150397]; bisphenol F [PMID 28628672]; butanal [PMID 26079696]; caffeine [PMID 35688186]; calcitriol [PMID 16002434, 26485663]; cobalt dichloride [PMID 19320972]; copper(II) sulfate [PMID 19549813]; cyclosporin A [PMID 25562108]; dexamethasone [PMID 28628672]; dorsomorphin [PMID 27188386]; doxorubicin [PMID 29803840]; formaldehyde [PMID 20655997, 27905399]; indometacin [PMID 28628672]; ivermectin [PMID 32959892]; leflunomide [PMID 28988120].
ARHGEF28 is affected by nickel atom [PMID 24768652, 25583101]; p-chloromercuribenzoic acid [PMID 26272509, 27188386]; potassium chromate [PMID 22079256]; quercetin [PMID 21632981]; sunitinib [PMID 31533062]; urethane [PMID 28818685].
ARHGEF28 is in a complex with G3BP1; RORA.